4-Keto-anhydrotetracycline <=> 4-Amino-anhydrotetracycline
KEGG reaction R09197

[Equation]
4-Keto-anhydrotetracycline <=> 4-Amino-anhydrotetracycline

[Compounds]
- 4-Keto-anhydrotetracycline (C06627, C20H15NO8)
- 4-Amino-anhydrotetracycline (C06654, C20H18N2O7)

[Substrate-product pairs]
- 4-Keto-anhydrotetracycline / 4-Amino-anhydrotetracycline (RC02463)

[Pathways]
- Tetracycline biosynthesis (map00253)
- Biosynthesis of type II polyketide products (map01057)
- Metabolic pathways (map01100)
- Biosynthesis of secondary metabolites (map01110)

[Modules]
- Tetracycline/oxytetracycline biosynthesis, pretetramide => tetracycline/oxytetracycline (M00780)
- Chlortetracycline biosynthesis, pretetramide => chlortetracycline (M00823)

[Orthologs]
- aminotransferase (oxyQ, K14254)

[Comment]
- aminotransferase, OxyQ

[References]
- Pickens LB and Tang Y. Oxytetracycline biosynthesis. J Biol Chem 285:27509-15 (2010) PMID:20522541
- Zhang W et al. Identifying the minimal enzymes required for anhydrotetracycline biosynthesis. J Am Chem Soc 130:6068-9 (2008) PMID:18422316
